Biosynthesis of brucebactin in Brucella abortus 2308

Organism: Brucella abortus 2308 (NCBI taxon 359391)
Biosynthetic class: NRPS, Type I
Locus: AM040265.1, positions 1141940-1146657. Evidence linking the locus to the compound: Knock-out studies
Annotation: completeness unknown, quality questionable.

Compounds
- brucebactin

Genes, in cluster order
- BAB2_1151 (CAJ13317.1; 40 aa, - strand): conserved hypothetical protein
- BAB2_1152 (CAJ13318.1; 259 aa, + strand): Helix-turn-helix, AraC type. predicted role: regulatory
- BAB2_1153 (CAJ13319.1; 406 aa, + strand): Leu/Ile/Val-binding protein family:Extracellular ligand-binding receptor. predicted role: transport

References: PMID 11832499, doi:10.1099/00221287-148-2-353